Diuron: biotransformation pathway (enviPath, EAWAG-SOIL)

One study was conducted on the aerobic degradation of diuron in soil by Mackie & Hall (1993). The range of mean total recoveries of applied radioactivity from the five incubation groups (3 soils) was 89% to 99% during the test period. Extractable radioactivity recovered from the soil declined as the incubation progressed, but varied with each of the incubation groups (range after 100 days incubation: 44 to 84%). A concomitant increase in the non-extractable residues from each incubation group was observed (range after 100 days incubation: 12 to 44%). Volatile traps, designed to collect radiolabelled carbon dioxide (14CO2), from loamy sand and sandy loam (20°C, 35% water holding capacity) were analysed and levels of 14CO2 in the range 5 to 7% were detected following 100 days incubation. Degradate profiling, using thin layer chromatography, indicated that 14C-diuron was the principal radiolabelled component detected in sandy loam (20°C, 70% water holding capacity) at 0 hr, accounting for 91% of the applied radioactivity. As the incubation progressed, levels of DCPMU increased, accounting for 33% at 100 days post-application. Further degradation of DCPMU to DCPU and DCA also resulted in 4 and 2% at 100 days, respectively. The profile of degradation products for the other soil types and incubation conditions were similar to that for sandy loam (20°C, 70% water holding capacity), although the extent of degradation varied. Levels of diuron remaining in loamy sand, sand, sandy loam at 10°C and sandy loam at 35% water holding capacity at 100 days post-application were 3, 51, 56 and 8% respectively. The calculated DT50 for soils incubated at 20°C and 70% water holding capacity ranged between 20 and 119 days. In conclusion, the rate of degradation of 14C-diuron varied with soil type, decreased with reduced temperature and increased with lower soil moisture content.